Ortholog: synembryn
KEGG ortholog K27818
Symbol: RIC8

## Genes in model organisms
* Homo sapiens (human): RIC8B, RIC8A
* Mus musculus (house mouse): Ric8a, Ric8b
* Drosophila melanogaster (fruit fly): ric8a
* Rattus norvegicus (rat): Ric8a, Ric8b
